FAM116B: innate immunity interactions
Curated in InnateDB. Organism: Homo sapiens.

- APP physically associates with FAM116B (physical association). protein array, PMID 21832049